Possible Homo sapiens genes, matched automatically to the figure's text: GAPDH, HLA-DRB1, PEPC

Caption: Involvement of malate in plant metabolism (for a detailed explanation refer to the main text).Dotted lines represent connection to a metabolic pathway. Dashed lines represent transport processes.Abbreviations: ACO: aconitase; CSY: citrate synthase; e-: electrons; FNR: ferredoxin-NADP reductase; FUM: fumarase; GAPDH: NAD(P)-glyceraldehyde-3-P dehydrogenase; Gln: glutamine; Glu: glutamate; GS-GOGAT: glutamine synthetase-glutamate synthase; G3P: glyceraldehyde-3-phosphate; ICL: isocitrate synthase; ISR: induced-systemic resistance; MDH: malate dehydrogenase; MS: malate synthase; NAD-ME: NAD-dependent malic enzyme; OAA: oxaloacetate; PEP: phosphoenolpyruvate; PEPC: phosphoenolpyruvate carboxylase; PEPCK: phosphoenolpyruvate carboxykinase; PK: piruvate kinase; PR N cycle: photorespiratory nitrogen cycle; SucDH: succinate dehydrogenase; TCA cycle: tricarboxylic acid cycle; 1,3PGA: 1,3-bisphosphoglycerate; 2-OG: 2-oxoglutarate.
Paper: 2-Hydroxy Acids in Plant Metabolism. Veronica G. Maurino, et al. Arabidopsis Book. 2015;13:e0182. PMC4568905, F5
Pathway figure: 2-Hydroxy Acids in Plant Metabolism
